A compound

Properties
- Formula: C10H6N2O2S2
- Exact mass: 249.9871
- Mol weight: 250.30

Reactions
- Photinus luciferin + Oxygen + ATP <=> this compound + hn + AMP + Diphosphate + CO2 (R04036, EC 1.13.12.7)

Name of this compound: Oxidized Photinus luciferin
KEGG compound C03797
Also called: Firefly oxyluciferin; 4,5-Dihydro-2-(6-hydroxy-1,3-benzothiazol-2-yl)thiazol-4-one

Cross-references
- PubChem: 6546
- ChEBI: 16792
- PDB-CCD: OLU[PDBj]
- J-GLOBAL: J1.760.725A
